Organism: Halorhabdus utahensis DSM 12940
Source: RegPrecise 3
Regulator type: Transcription factor
Size: 13 genes in 3 operons
Method: comparative genomics reconstruction; positions are relative to the first gene's start codon

Regulated operons:
Operon btuC-btuD
  Site: AATGCAACTCAACTTGTCGT at -1 (score 4.6)
  btuC (Huta_2493): Vitamin B12 ABC transporter, permease component BtuC
  btuD (Huta_2492): Vitamin B12 ABC transporter, ATPase component BtuD
Operon nrdR-nrdA1-nrdB1
  Site: AGTACAACTGAACTTGGACT at -133 (score 5.1)
  nrdR (Huta_2339): Ribonucleotide reductase transcriptional regulator NrdR
  nrdA1 (Huta_2338): Ribonucleotide reductase of class Ia (aerobic), alpha subunit (EC 1.17.4.1)
  nrdB1 (Huta_2337): Ribonucleotide reductase of class Ia (aerobic), beta subunit (EC 1.17.4.1)
Operon btuF-cbiB-cobS-cobY-cobT-cobD-cbiZ-btuR
  Site: ACGACAAGTTGAGTTGCATT at -59 (score 4.6)
  btuF (Huta_2494): Vitamin B12 ABC transporter, B12-binding component BtuF
  cbiB (Huta_2495): Adenosylcobinamide-phosphate synthase
  cobS (Huta_2496): Cobalamin synthase
  cobY (Huta_2497): Predicted adenosylcobinamide-phosphate guanylyltransferase CobY (EC 2.7.7.62)
  cobT (Huta_2498): Nicotinate-nucleotide--dimethylbenzimidazole phosphoribosyltransferase (EC 2.4.2.21)
  cobD (Huta_2499): L-threonine 3-O-phosphate decarboxylase (EC 4.1.1.81)
  cbiZ (Huta_2500): Adenosylcobinamide amidohydrolase (EC 3.5.1.90)
  btuR (Huta_2501): Cob(I)alamin adenosyltransferase (EC 2.5.1.17)

Regulon: CblR regulon
Biological process: Cobalamin biosynthesis
Regulog: CblR - Halobacteriales
